EC 3.4.23.45: memapsin 1

Reaction catalysed:
- Broad endopeptidase specificity. Cleaves Glu-Val-Asn-Leu-|-Asp-Ala-Glu-Phe in the Swedish variant of Alzheimer's amyloid precursor protein
Other names: ASP1; BACE2; beta-secretase; beta-site Alzheimer's amyloid precursor protein cleaving enzyme 2; beta-site APP-cleaving enzyme 2; Down region aspartic protease; membrane-associated aspartic protease 1
Comments:
- Can cleave beta-amyloid precursor protein to form the amyloidogenic beta-peptide that is implicated in the pathology of Alzheimer's disease, but is not significantly expressed in human brain.
- Belongs to peptidase family A1.
Class: Hydrolases (EC 3.-.-.-) > Acting on peptide bonds (peptidases) (EC 3.4.-.-) > Aspartic endopeptidases (EC 3.4.23.-)

Swiss-Prot proteins (3 in 3 organisms):
- Homo sapiens (Human): BACE2 (Q9Y5Z0)
- Mus musculus (Mouse): Bace2 (Q9JL18)
- Rattus norvegicus (Rat): Bace2 (Q6IE75)
